One subsystem of iWFL_1372, a genome-scale metabolic model of Escherichia coli W: 7 reactions.

Boundary reactions, cytosol, leaves the system: (2R,4S)-2-methyl-2,3,3,4-tetrahydroxytetrahydrofuran; P-Cresol; Oxamate; 5'-deoxyribose; Aminoacetaldehyde; S-Adenosyl-4-methylthio-2-oxobutanoate.

Boundary reactions, periplasm, leaves the system: 2 3 2'3' Tetrakis beta hydroxymyristoyl D glucosaminyl 1 6 beta D glucosamine 1 4' bisphosphate.

Subsystem: Intracellular demand